A lipid-related gene of Rattus norvegicus (LIPID MAPS Proteome Database).

Similarity: Belongs to the enoyl-CoA hydratase/isomerase family
Subcellular Location: Mitochondrion .
GO function: catalytic activity (IEA)
GO component: mitochondrion (IEA)

Together, these records describe Echdc3, enoyl CoA hydratase domain containing 3 (Rattus norvegicus).